Amphetamine (part 1 of 2)
Rattus norvegicus, Comparative Toxicogenomics Database, MeSH D000661

Amphetamine results in decreased expression of mRNA:
- Abca2, Abcb1a, Abcb7, Abcc1, Abi3, Abitram, Ablim1, Acaca, Acad10, Acot3, Acsl3, Acss1, Adamts10, Adamtsl4, Adat1, Adck1, Adcy3, Adcy6, Adgre1, Adgrf1, Adgrl1, Aff3, Agbl5, Ago1, Agpat3, Agps, Ahdc1, Akap1, Akap17b, Alb, Alkbh8, Alms1, Alox12e, Amer1, Amigo1, Anapc1, Ankh, Ankrd13d, Ankrd26, Ankrd45, Ankrd50, Ankrd52, Anks3, Ano8, Ano9, Ap4m1, Apbb1, Apbb2, Apobec3, Arhgap27, Arhgap35, Arhgef18, Arhgef6, Arid2, Arl5c, Arpp21, Arrb1, Arvcf, Asb13, Atad5, Atcay, Atf7, Atm, Atp13a3, Atp2b4, Atp6v0a2, Atp6v1g3, Atp8b2, Atr, Atxn7, Axin2, B3galt5, Bach2, Baiap3, Bank1, Baz2a, Bcar3, Bckdhb, Bcl11a, Bcl11b, Bcl2, Bcl7a, Bcl9, Bcl9l, Bend3, Bend5, Bhlhe22, Bicdl1, Bin1, Birc6, Bmf, Bmi1, Brd2, Btbd2, Btla, Btn2a2, Btnl9, Bub1b, C2cd2, C3ar1, Cacnb4, Cad, Calhm2, Camk2d, Camk4, Camta1, Capn15, Capn3, Capn5, Carf, Casp7, Castor2, Cbfa2t3, Cbl, Cbx2, Cbx4, Cbx6, Cbx7, Ccdc120, Ccdc14, Ccdc142, Ccdc15, Ccdc50, Ccdc6, Ccdc66, Ccdc88c, Ccn6, Ccr7, Ccsap, Cd180, Cd19, Cd200, Cd22, Cd247, Cd27, Cd28, Cd2ap, Cd3d, Cd3e, Cd3g, Cd4, Cd40lg, Cd5, Cd6, Cdan1, Cdc23, Cdc42bpg, Cdh24, Cdk6, Cdon (PMID 30779732)
- Cecr2, Celsr2, Cep152, Cep164, Cep250, Cep41, Cep68, Cers4, Cfap44, Chaf1a, Chd3, Chd6, Chic1, Chm, Chst1, Chst10, Chst15, Chst3, Chtf18, Ciita, Clcn5, Clock, Cmah, Cmtr2, Cnn3, Cntnap1, Cntrob, Cobll1, Coil, Col11a2, Col17a1, Col27a1, Coro2b, Coro7, Cox10, Cpap, Cpsf1, Cracr2a, Crmp1, Crocc, Crp, Crtc1, Cry2, Cstf2, Ctc1, Cul9, Cx3cr1, Cxcl10, Cxcl17, Cxxc5, Cyp2u1, Cyp4f17, Cyp4f5, Cyria, Cysltr2, Dach2, Dag1, Dcakd, Dcbld1, Dctd, Ddx11, Ddx21, Ddx54, Ddx56, Deaf1, Dennd1b, Dennd1c, Dennd4b, Dennd4c, Dennd5b, Dennd6b, Dgka, Dgke, Dgkg, Dhcr24, Dhcr7, Dhdh, Dhx33, Dhx35, Dhx37, Dhx57, Dhx58, Dicer1, Dido1, Dip2b, Disp1, Dlg3, Dlg4, Dmwd, Dmxl1, Dnaja3, Dnajc27, Dnase2b, Dnmbp, Dnmt1, Dnmt3a, Dnmt3b, Dock7, Dot1l, Dph1, Dpp4, Dpysl5, Drosha, Dsn1, Dst, Dtnb, Dus4l, Dusp19, Dux4, Dync1h1, Dync2h1, Dyrk2, Dzip1, Dzip3, E2f1, Ecd, Edc3, Eeig1, Efnb2, Ehmt1, Eif2ak4, Eif4g1, Elac2, Elf4, Elp1, Adgre4, Engase, Eno3, Entpd6, Entrep3, Ep300, Epb41l5, Epha10, Ephb6, Epm2aip1, Erbb3, Erc1, Ercc6, Ercc6l2, Etnk1, Ets1, Etv3, Evl, Exoc4, Extl3, Faah, Fam117b, Fam169b, Fam171a2, Fam53a (PMID 30779732)
- Fam78a, Fancg, Fanci, Fbf1, Fbxo21, Fbxo32, Fcer2, Fcho1, Fchsd2, Fcmr, Fcsk, Fktn, Flywch1, Fmnl3, Foxn3, Foxo1, Foxp1, Foxp3, Foxp4, Foxred2, Fryl, Fubp1, Fubp3, Fyn, Gabbr1, Gabpb2, Galnt12, Galnt6, Galnt7, Garem1, Garnl3, Gbp5, Gcn1, Gcnt2, Gemin4, Gemin5, Gfi1, Gfra3, Ggact, Gigyf1, Gimap1, Gimap6, Gimap8, Glce, Gne, Gnl3l, Gnptab, Golm1, Gpatch1, Gpr155, Gpr176, Gpr68, Gpr84, Gprasp2, Gprin3, Gramd1a, Gramd4, Grap, Gstcd, Gtf2i, Gtf2ird1, Gtf2ird2, Gtf3c1, Hacd3, Haspin, Hbegf, Hcfc1, Hdac10, Hdac7, Hdc, Hdgfl3, Heatr1, Heatr3, Heg1, Helb, Helq, Helz, Herc1, Herc2, Hivep2, Hivep3, Hlcs, Hmbox1, Hmga1, Hnf1a, Hoxc4, Hoxc6, Hps1, Hvcn1, Hycc2, Iars1, Iars2, Ice2, Icoslg, Id3, Ifi44, Ifi44l, Ift88, IGHG3, Ighmbp2, Ikzf1, Ikzf2, Ikzf3, Il16, Il21r, Il27ra, Il2ra, Il2rg, Il4i1, Il9r, Impdh1, Ino80, Ino80d, Inpp4b, Insl3, Ints2, Ipo11, Ipo4, Ipo8, Ipo9, Iqsec3, Irak3, Irf6, Irf8, Itga3, Itga4, Itgad, Itih1, Itk, Itpr1, Itpr3, Ivd, Jade1, Jade2, Jak3, Jakmip1, Jmjd7, Jmy, Jrk, Jup, Kat14, Kat2a, Kbtbd11, Kcnab2, Kcnab3, Kcnh2, Kcnj1, Kcnj5, Kcnk5, Kcnmb1 (PMID 30779732)
- Khsrp, Kif21b, Kif3c, Klc3, Klf12, Klhdc1, Klhdc8b, Klhl17, Klhl22, Klhl3, Klhl36, Klhl8, Klrk1, Kmt2a, Kmt2c, Kmt2d, Krabd3, L1cam, L3mbtl3, Lacc1, Lama2, Lama3, Lamc1, Larp1, Lat, Lbh, Lck, Ldlrad3, Ldlrad4, Ldlrap1, Lef1, Letm1, Limd1, Lime1, Limk1, Limk2, Lipg, Llgl1, Lmnb2, Lmo7, Lnpep, Lpin1, Lpin3, Lrba, Lrig1, Lrp11, Lrp6, Lrrc20, Lrrc8b, Lrwd1, Lsm14b, Lss, Ly6e, Ly9, Macf1, Madd, Malt1, Maml2, Man1a1, Map2k6, Map3k12, Map3k4, Map4k4, Mapkbp1, Mars2, Mblac2, Mbnl1, Mcc, Mcm2, Mcm3, Mcm5, Mcm6, Mcmdc2, Mcph1, Mdc1, Mdn1, Med1, Med12, Mef2b, Mef2c, Meis3, Metap1d, Mettl13, Mettl17, Mettl2a, Mettl4, Mex3b, Mex3d, Mfge8, Mfhas1, Mfn2, Slc60a1, Mga, Mgat4a, Mgat5, Micall1, Mid2, Mier2, Miga1, Miga2, Mrtfa, Mks1, Mlec, Mllt6, Mmab, Mmachc, Mn1, Mob3b, Mppe1, Mras, Mrc2, Mre11, Mrm1, Ms4a4c, Ms4a6b, Ms4a6c, Msh2, Msh6, Mslnl, Mst1r, Mta1, Mta3, Mthfd1, Mthfd1l, Mthfsd, Mtmr9, Mtr, Mtx3, Mutyh, Mx1, Mx2, Myb, Mybbp1a, Mybl1, Myh11, Myh3, Myo10, Myo18a, Myo19, Myo1e, Myo1g, N4bp1, Naa25, Nacc1, Naf1, Naip5, Nap1l4, Nat10, Nav1, Nav2 (PMID 30779732)
- Nbas, Ncdn, Nckap5l, Ncoa2, Ncoa3, Ncor2, Nebl, Nedd4, Neil1, Nemp2, Neu3, Nfatc2, Nfatc3, Nfic, Nfkb2, Ngfr, Nipal1, Nipal2, Nkain1, Nkrf, Nle1, Nlgn3, Nlrc3, Nlrp10, Noa1, Noc2l, Nol6, Nol9, Nop2, Nox1, Npepl1, Npr2, Nr1d1, Nr1d2, Nr2c2, Nr3c1, Nrp1, Nrxn2, Nsd1, Nsg1, Nsl1, Ntng2, Numa1, Nup160, Nup188, Nup210, Nup210l, Nynrin, Ocstamp, Ogfod1, Optc, Or13a27b, Orai2, Osbpl3, Osbpl5, Osbpl7, P4htm, Pacs2, Pacsin1, Pak6, Palm2akap2, Pank3, Paqr5, Pard6b, Parp1, Pars2, Patj, Pax5, Pcdhga1, Pcdhga2, Pcdhga8, Pcdhgb8, Pcgf2, Pcnt, Pcyt1b, Pdcd11, Pde4d, Pde4dip, Pde7b, Pdpr, Pdxp, Peli3, Per3, Pfas, Pfkm, Pggt1b, Phactr4, Pigb, Pigo, Pik3ap1, Pik3c2b, Pik3cg, Pik3ip1, Pik3r3, Pikfyve, Pim2, Pip4k2b, Pitpnm2, Pknox2, Pla2g4b, Plag1, Plcg1, Plcg2, Plcxd2, Plekha8, Plekhn1, Plscr3, Pml, Pofut1, Pola1, Pold1, Pole, Pole2, Polg, Poli, Polm, Polr1a, Polr1b, Polr3e, Polrmt, Pomk, Pomt2, Pop1, Pou2f2, Ppan, Ppfibp1, Ppm1f, Ppp1r12b, Ppp1r16b, Ppp1r3g, Ppp4r4, Pprc1, Prdm11, Prdm15, Primpol, Prkar2a, Prkca, Prkce, Prkch, Prkd2, Prkd3, Prkdc, Prmt6, Prps2, Prr12, Prr14l, Prrc2b, Prrt2, Psat1, Psd2 (PMID 30779732)
- Ptch1, Ptges, Ptp4a3, Ptpdc1, Ptpn4, Ptpn7, Ptprk, Ptprs, Pus7, Pusl1, Pwp2, Pxylp1, Pyroxd2, Qrfpr, Qser1, Qtrt2, Rab11fip2, Rab11fip3, Rab11fip4, Rab3a, Rab3ip, Rad50, Rad54l2, Rai1, Ramp1, Rangap1, Rapgef6, Raph1, Rasal1, Rasgrp1, Rbl1, Rbm14, Rbm19, Rbm26, Rbpjl, Rcan3, Rcbtb1, Rcc1, Rcc2, Rccd1, Rcn3, Rdh13, Recql4, Relb, Rell2, Rflna, Rftn1, Rfx5, Rgl1, Rgp1, Rhbdd2, Rhebl1, Ric8b, Rif1, Rig1, Ring1, Rnase6, Rnf125, Rnf157, Rnf213, Rnf26, Rnf43, Rpa1, Rpgrip1, Rps19bp1, Rpusd2, Rragb, Rrp12, Rrp1b, Rrs1, RT1-DOa, RT1-DOb, RT1-N2, RT1-N3, Rtel1, Rtl6, Rtp4, Runx3, Sacs, Samd9l, Sap130, Satb1, Sbk1, Scap, Scaper, Scd, Scmh1, Scml4, Scn4a, Sdr39u1, Sec31a, Sec31b, Sesn1, Sesn3, Setx, Sfmbt1, Sh3pxd2a, Shd, She, Shisa7, Shmt2, Shprh, Sidt1, Sigirr, Sil1, Sipa1l1, Skap1, Sla2, Slain1, Slamf1, Slamf7, Slc12a3, Slc12a5, Slc12a7, Slc14a1, Slc25a10, Slc25a36l1, Slc26a2, Slc26a6, Slc36a4, Slc38a1, Slc45a3, Slc4a11, Slc4a4, Slc5a6, Slc7a1, Slc7a2, Slc9a7, Slc9a9, Slco4c1, Slco5a1, Slfn5, Slx4, Smad3, Smad5, Smarca4, Smarcc1, Smg1, Smug1, Smyd4, Smyd5, Snapc4, Snn, Sntb1, Snx29, Snx30, Snx8, Soat2, Socs7, Spata13 (PMID 30779732)
- Spata22, Spib, Spice1, Spink2, Spn, Spns3, Spo11, Spopl, Srcap, Srcin1, Srm, Srms, Srpk3, Srsf12, Sspo, St6gal1, St8sia1, St8sia6, Stat5a, Stk39, Stx16, Stx17, Stx1a, Styx, Sufu, Sumf2, Sun2, Swap70, Synpo, Synrg, Sytl1, Szt2, Taf4b, Tafa3, Tamalin, Tanc2, Taok3, Tas1r2, Tasor, Tasor2, Tbc1d16, Tbc1d22b, Tbc1d30, Tbc1d5, Tbc1d8, Tbl1x, Tbx21, Tbxa2r, Tcf12, Tcf3, Tcf7, Tchp, Tcof1, Tdp1, Tecpr1, Telo2, Tet1, Tet3, Tfap4, Thada, Thap2, Thrb, Thumpd1, Thumpd2, Timeless, Tlr9, Tmbim1, Tmed8, Slc38a12, Tmem163, Tmem201, Tmem204, Tmem209, Tmem229b, Tmt1a, Tmtc4, Tnf, Tnfaip3, Tnfrsf13b, Tnfrsf14, Tnfrsf25, Tnfsf10, Tnfsf8, Tnik, Cnot12, Tnn, Tnrc6c, Top2b, Tox, Tp53, Tp53bp2, Tp53i11, Tpd52l3, Traf3, Traf3ip2, Traf3ip3, Traf5, Treml4, Trerf1, Trib2, Trim14, Trim25, Trim32, Trim37, Trim44, Trim45, Trim68, Trio, Trmt61a, Trmu, Trpc2, Trpm6, Trpv3, Trrap, Tshr, Tshz1, Tspoap1, Tspy26, Tsr2, Ttbk1, Ttc28, Ttf2, Ttll4, Ttll7, Ttpal, Tuba1a, Tubd1, Tube1, Tubgcp6, Tulp4, Txlna, Txndc16, Tysnd1, Tyw1, Ubap2, Ubash3a, Ubd, Ube3a, Unc13a, Unc5b, Unc79, Ung, Unk, Uprt, Urb1, Usp24, Usp31, Usp36, Usp40, Usp44 (PMID 30779732)
- Usp6nl, Ust, UTP14B, Utp20, Utp25, Uvrag, Vamp1, Vars1, Vars2, Vav2, Vgll4, Vipr1, Vwa5b2, Wdr25, Wdr4, Wdr6, Wdr76, Wipf3, Xkrx, Xrcc3, Xylt2, Yeats2, Ylpm1, Zap70, Zbp1, Zbtb1, Zbtb12, Zbtb18, Zbtb25, Zbtb3, Zbtb32, Zbtb38, Zbtb39, Zbtb4, Zbtb40, Zbtb9, Zc3h6, Zc3h7b, Zc3hav1l, Zdhhc21, Zdhhc8, Zfp112, Zfp169, Zfp202, Zfp213, Zfp251, Zfp275, Zfp280b, Zfp286a, Zfp287, Zfp3, Zfp318, Zfp319, Zfp362, Zfp365, Zfp382, Zfp385c, Zfp395, Zfp398, Zfp41, Zfp446, Zfp496, Zfp507, Zfp512, Zfp512b, Zfp526, ZFP553, Zfp579, Zfp605, Zfp606, ZFP607B, Zfp612, Zfp641, Zfp683, Zfp708, Zfp709, Zfp710, Zfp790, Zfp799, Zfp81, Zfp827, Zfp862, Zfp866, Zfp873, ZFP882, Zfp939, Zfp952, Zfp955a, Zfp14, Zfp879, Zhx2, Zhx3, Zkscan8, Zmat3, Zmiz2, Zmynd15, Zfp248, Znrf3, Zpbp2, Zrsr2, Zscan2, Zscan20, Zscan25, Zscan26, Zswim5 (PMID 30779732)
- Arc, Slc6a3, Drd2, Egr1, Nr4a1 (PMID 15183010)
- Ddc (PMID 8717341)
- Drd1 (PMID 19145071)
- Drd3 (PMID 12711089)
- Fos (PMID 18632938)
- Grm5 (PMID 11418936)
- Npy (PMID 15680483)
- Rgs4 (PMID 12638131)
- Rgs9 (PMID 17318883)

Amphetamine results in increased expression of mRNA:
- Abcd2, Abcg2, Ace2, Ackr3, Acot7, Acox1, Acsl4, Actc1, Actg1, Adam15, Adam8, Adam9, Adamts9, Adcy10, Adcy4, Adgrb2, Adgre5, Adgrf5, Adgrg2, Adgrg5, Adgrg6, Adipoq, Agmat, Agpat2, Gpat3, Agrn, Aif1, Aig1, Ak1, Akr1b15, Akr1c8, Alox5ap, Amhr2, Amn1, Amotl2, Ampd3, Angptl4, Ankrd1, Ankrd37, Ankrd42, Ankrd9, Ano1, Ano10, Anxa1, Anxa2, Anxa4, Aph1b, Apobec1, Apobr, Aqp12a, Aqp7, Aqp9, Arap3, Arf2, Arfgap3, Arhgap18, Armcx3, Arpc3, Arrdc3, Art3, Asl, Asmtl, Asns, Asrgl1, Ass1, Atf3, Atf4, Atp6ap2, Atp6v0b, Atp6v0c, Atp6v1b2, Atp6v1c1, Atp6v1g1, Atp8b4, Avpi1, B4galt3, B4galt5, B9d2, Bad, Bambi, Batf3, Baz1a, Baz2b, Bbip1, Bcl2l15, Bcl6, Bco1, Bco2, Bet1l, Bfsp2, Bglap, Bicdl2, Bik, Birc2, Bloc1s3, Bok, Bsn, Bst1, C1qtnf12, C5ar1, C7, Calcr, Calm2, Calml3, Camk1, Capg, Casq2, Cass4, Cav1, Cavin2, Ccdc102a, Ccdc61, Ccdc80, Ccdc90b, Cfap184, Ccl6, Ccny, Ccr1l1, Ccr2, Ccr5, Cd14, Cd300a, Cd300e, Cd300le, Cd33, Cd44, Cd53, Cd55, Cd63, Cd9, Cdc42bpb, Cdkn1a, Cebpb, Cebpd, Cela1, Cep120, Cfap119, Cfap144, Cfap45, Cfd, Cgrrf1, Chi3l1, Chid1, Chmp2a, Chmp3, Chmp5, Cidec, Cirsr, Cited2, Cklf (PMID 30779732)
- Ckm, Ckmt2, Clca2, Clec10a, Clec12a, Clec1a, Clec2g, Clec4a2, Clec4b2, Clec4d, Clec4e, Clec4f, Clec7a, Clec9a, Clic1, Cltb, Cmtm6, Cmtm8, Cmya5, Cndp2, Col12a1, Col1a1, Col1a2, Col4a1, Coq10b, Cox14, Cox17, Cox4i2, Cox5a, Cox6a2, Cox8b, Cpm, Cpne8, Cpped1, Cpq, Cracr2b, Creb5, Crip1, Crispld2, Cryab, Crybg3, Crym, Csf1, Csrp3, Cstb, Ctla2a, Ctnnbip1, Ctrc, Ctsc, Ctsf, Ctsh, Ctsk, Ctsl, Ctss, Cyp4f18, Cystm1, Cytl1, Dab2, Dad1, Dbt, Dck, Dclk1, Ddah2, Defa5, Defb24, Degs2, Dgat1, Dgcr6, Dmxl2, Dna2, Dnah1, Dnai7, Dnaja1, Dnase1l3, Dner, Dpagt1, Dpep2, Dsp, Dusp1, Dusp18, Dusp3, Dynlt1, Dynlt2b, Eaf1, Ece1, Edil3, Eed, Eef1a2, Eepd1, Efemp2, Efhb, Efhc1, Efs, Egln3, Ehd4, Eif4ebp1, Elane, Eln, Adgrl4, Emb, Emc2, Emcn, Emilin2, Emp1, Eng, Enkur, Eno1, Entpd1, Epha1, Epha4, Erf, Ero1a, Ervv-2, Esrp1, Etfbkmt, Ethe1, Ets2, Exo5, Exoc3l2, F13a1, F3, Tf, Fabp3, Fabp4, Fabp5, Fam114a1, Fam135a, Fam13a, Fam216a, Fam227a, Fam234a, Fam50a, Fblim1, Fbxl22, Fbxl5, Fbxo17, Fbxo22, Fbxo4, Fcar, Fcer1g, Fcgr1a, Fcgr2a, Fcgr2b, Fcho2, Fcna, Fcnb, Fcrl6, Fes, Fgb, Fggy, Fgl2 (PMID 30779732)
- Fkbp11, Fkbp2, Fkbp5, Flt3, Fmo5, Fn1, Fpr2, Fscn3, Fuca1, Fuca2, Fxyd1, Fxyd2, Fzd7, G0s2, Gab1, Gab2, Gabra1, Gadd45a, Gapdh, Gchfr, Gcnt1, Gdpd5, Ggh, Ggn, Ginm1, Gjc2, Gla, Glipr1, Glipr2, Glrx, Gmfg, Gna15, Gnai3, Gng10, Gng8, Gpc3, Gpihbp1, Gpnmb, Gpr137, Gpr25, Gpr33-ps1, Gpr85, Gprc5d, Gpx1, Gramd2b, Grn, Gsdmc, Gsg1, Gstk1, Gucy1b1, Gucy1b2, Gyg1, Gys1, Gzmbl3, H2az1, H2bc8, H3f3b, Hacd1, Has1, Havcr2, Hbb-b1, Hdac6, Hecw2, Hexim1, Hiat1-ps1, Higd2a, Hist1h2bq, Hmox1, Hopx, Hpgds, Hprt1, Hps5, Hrc, Hs6st1, Hsbp1, Hsd17b11, Hspb1, Hspb8, Htr1b, Htr2a, Htr7, Htra4, Id1, Id2, Idh1, Ier2, Ier5l, Mnda, Ifi30, Ifit3, Ifitm1, Ifitm2, Ifngr1, Ifrd1, Ift122, Ift43, Ift57, Igfbp5, Igsf7, Il13ra1, Il1r2, Il22ra2, Il3ra, Inha, Inhbb, Itga5, Itm2c, Ivns1abp, Jag1, Jam2, Jdp2, Jmjd1c, Jund, Kcnk13, Kctd11, Kdelr3, Kif18a, Kifc3, Klf10, Klf11, Klhl13, Klhl41, Klra1, Klrb1b, Kras, Krt14, Krt17, Krt19, Krt71, Lactb, Lamb2, Lamp2, Lamtor3, Laptm4a, Ldha, Lefty1, Leprotl1, Lgals3, Lgals5, Lhfpl2, Lilrb3, Lilrb4, Lingo3, Lins1, Litaf, Lonrf3, Lpl, Lrg1, Lrp12, Lrrc49 (PMID 30779732)
- Lrrc75a, Lrrfip2, Lrrk2, Lsp1, Lta4h, Ltb4r, Ltbr, Lum, Ly49i7, Ly49s7, Ly49si2, Ly6al, Ly6d, Ly6g6c, Ly6g6d, Ly6g6f, Ly6h, Ly6i, Ly96, Lyz2, Macrod1, Maff, Mafk, Maged2, Magix, Mak, Malsu1, Maoa, Map3k3, Marveld1, Max, Mb, Mboat1, Mboat2, Mboat4, Mboat7, Mbp, Mcat, Mcrip2, Mctp2, Mcub, Saxo6, Mdm2, Med31, Mefv, Mgp, Mgst2, Mindy1, Mir1, Mir125a, Mir126a, Mir133b, Mir146b, Mir152, Mir191, Mir192, Mir203, Mir204, Mir205, Mir214, Mir223, Mir375, Mir429, Mmp19, Mmp24, Mmp25, Mocos, Mok, Morf4l2, Morn3, Mov10, Mpo, Mpp3, Mpzl2, Mrc1, Myrf, Mrgprx3, Mrpl33, Mrps6, Msh5, Msl1, Mt1a, Mt2, Mtmr10, Muc20, Mxd1, Myadm, Mybpc3, Myct1, Myh6, Myl2, Myl3, Myl6, Myl6b, Myl7, Myoz2, Naprt, Napsa, Nat8l, Nbl1, Ncf4, Nckap1, Ndel1, Ndrg1, Ndufb7, Ndufs4, Nek10, Nfe2l2, Nfil3, Nfix, Niban2, Ninj2, Nipa2, Nipsnap3b, Nlrp12, Nlrp3, Nmnat3, Noct, Np4, Npc2, Npl, Nppa, Npr1, Nqo1, Nrarp, Nrg1, Nrg4, Ntrk1, Nucb2, Nudt16, Nudt9, Nup62cl, Oas1k, Oat, Odc1, Ogfod2, Ogfrl1, Olr1585, Olr59, Ophn1, Orai1, Orm1, Osbpl9, Oscar, Osm, Osr2, P2rx4, P2ry12, P3h3, P4ha1 (PMID 30779732)
- Palmd, Panx2, Paqr3, Pbxip1, Pclo, Pdcd10, Pdcd6, Pdia6, Pdk4, Pdpn, Per1, Per2, Perp, Pgam1, Pgk1, Pgp, Pgs1, Pi16, Picalm, Pih1d2, Pira2, Piwil4, Pkp2, Pla2g2a, Pla2g4a, Pla2g7, Plcb1, Plcd1, Plcd3, Pld1, Pld2, Plek, Plekhb2, Plin1, Plin2, Plin5, Plod2, Plp1, Plp2, Pls3, Pmaip1, Pmepa1, Pnp, Pnpla2, Pnpla7, Polr1d, Polr2i, Pomp, Popdc2, Ppbp, Ppm1j, Ppp1r3c, Prc1, Prdm9, Prdx5, Prg4, Prkcg, Prl8a5, Prok2, Prph, Prr13, Prr15, Prr7, Prss36, Prtfdc1, Prx, Psmg3, Pstpip1, Ptafr, Pter, Ptger2, Ptgr1, Ptgs2, Ptp4a1, Ptprn, Ptpro, Ptprr, Pxk, Rab11a, Rab13, Rab18, Rab20, Rab24, Rab31, Rab38, Rab44, Rabl2, Rag1, Ralb, Ramp2, Rap1gap, Rara, Rasd1, Rasl11b, Rassf1, Rassf4, Ratnp-3b, Rbm11, Rbm20, Rbm47, Rbp7, Rbpms2, Rcn2, Renbp, Retn, Cop1, Rfx2, Rgs18, Rhob, Rhoc, Rhoxf5, Ripk3, Rlf, Rmdn1, Rmnd5b, Rnase2, Rnasek, Rnd3, Rnf141, Rnf183, Rnh1, Ropn1l, Rpl38, Rpp25, Rps9, Rrad, Rrbp1, Rrm2, Rsph1, RT1-S2, RT1-T18, RT1-T24-4, Rtn3, S100a10, S100a11, S100a16, S100a3, S100a4, S100a6, Saraf, Sat1, Scamp1, Scara3, Schip1, Scimp, Sdcbp, Sec11c, Sec24d, Sec61b, Selenbp1 (PMID 30779732)
- Sema3d, Sema6b, Semg1, Serf1, Serinc2, Serpinb10, Serpinb2, Serpinb8, Serpini1, Sertad1, Sertad3, Sestd1, Sgce, Sgpp2, Sgsm3, Sh3gl2, Shpk, Sipa1l2, Slamf9, Slbp, Slc10a6, Slc16a3, Slc22a15, Slc24a5, Slc25a16, Slc26a3, Slc2a1, Slc35e4, Slc35f5, Slc35g2, Slc37a3, Slc38a2, Slc39a8, Slc43a3, Slc66a2, Slc7a11, Slc8b1, Slfn3, Slpi, Slpi-ps1, Smim3, Smpdl3a, Smpx, Sntg2, Snx18, Soat1, Sort1, Sowahc, Sox13, Spag6, Sparc, Sparcl1, Spred3, Spryd7, Spsb2, Sptlc2, Sqor, Srgn, Sstr4, St14, St3gal4, St6galnac3, St7, St7l, Stab1, Stard7, Stard8, Stfa3l1, Stk3, Stn1, Strip2, Sts, Stx12, Sulf2, Supt4h1, Susd3, Sycp2, Synj2, Sypl1, Syt3, Tagln, Tagln2, Taldo1, Tas2r143, Tbc1d15, Tbcc, Tbpl1, Tbx4, Tbxas1, Tceal8, Tcf21, Tcn2, Tctn3, Tes, Tfec, Tfpt, Tgfbi, Thbd, Thbs1, Themis2, Thnsl1, Timp2, Tlcd1, Tlcd3b, Tle3, Tlr10, Tlr2, Tlr6, Tlr7, Tm2d2, Tm6sf1, Tmc4, Tmem100, Tmem156, Tmem182, Tmem184b, Tmem203, Tmem205, Tmem43, Tmem88, Tmem91, Tmem9b, Tmtc2, Tmub2, Tmx4, Tnfrsf1a, Tnfsf14, Tnfsf9, Tnip2, Tnnc1, Tnni3, Tnnt2, Tob1, Tpi1, Tppp3, Trak1, Trappc2l, Trem1, Trem2, Trem3, Trim54, Trim55, Trim72, Trpc6, Trpm1, TRY4, Tsc22d1, Tsc22d3, Tspan31, Tspan8 (PMID 30779732)
- Tspo, Tstd3, Ttc23, Tuba4a, Tubb2b, Tubb3, Tusc3, Twf1, Txlnb, Tyrobp, Uaca, Ubap1l, Ubl3, Ubr5, Ubtd1, Ucp3, Ufsp2, Ugt1a8, Ulk1, Ulk4, Upk1b, Upp1, Upp2, Usp3, Vamp8, Vapa, Vcan, Vegfa, Vim, Vmp1, Vom2r48, Vps29, Vps54, Vps9d1, Vsig10l, Wdr19, Wdr38, Wdr54, Wfdc15b, Whrn, Wnt11, Xcr1, Xpc, Ypel4, Chchd2l2, Zcchc12, Zdhhc1, Zfp276, Zfp64, Zfp703, Zfp768, Zfp93, Zfyve21, Zfyve27, Zp1 (PMID 30779732)
- Egr1, Fos, Rgs2, Rgs3, Rgs5 (PMID 10098858)
- Cd200, Il1b, Il6, Tnf (PMID 20223277)
- Nfkbia, Nr4a1, Scg2, Sgk1 (PMID 12638131)
- Prkca, Prkcd, Prkch, Prkci (PMID 16101753)
- Cartpt, Creb1, Prkar2a (PMID 16896163)
- Gfap, Igfbp1, Npy (PMID 15183010)
- Jun, Sod1, Sod2 (PMID 16084549)
- Slc6a3, Th (PMID 16126238)
- Arc (PMID 11879792)
- Cacna1c (PMID 15329393)
- Crem (PMID 16899718)
- Dusp8 (PMID 9813294)
- Fosb (PMID 17324382)
- Gad1 (PMID 18312583)
- Gja1 (PMID 15194466)
- Gpr83 (PMID 15893650)
- Grin2b (PMID 20422365)
- Grm1 (PMID 11418936)
- Grm5 (PMID 14556238)
- Nos2 (PMID 18524487)
- Pdyn (PMID 14521997)
